One subsystem of iCBG21FR (BioModels MODEL2102050001), a genome-scale metabolic model of Corynebacterium glutamicum ATCC 13032: 22 reactions and 15 genes.

- 3-Oxoadipyl-CoA + CoA => Succinyl-CoA + Acetyl-CoA in the cytosol. 3-oxoadipyl-CoA thiolase (EC 2.3.1.174, 2.3.1.16), encoded by lcl_NC_006958_1_prot_WP_003859251_1_2275.
- 2 Acetyl-CoA <=> CoA + Acetoacetyl-CoA in the cytosol. Acetyl-CoA C-acetyltransferase (EC 2.3.1.9), encoded by lcl_NC_006958_1_prot_WP_003859251_1_2275.
- Butanoyl-CoA + Acetyl-CoA <=> CoA + 3-Oxohexanoyl-CoA in the cytosol. Acetyl-CoA C-acyltransferase (butanoyl-CoA) (r) (EC 2.3.1.16, 2.3.1.9), encoded by lcl_NC_006958_1_prot_WP_003859251_1_2275.
- 4-Aminobutanal + H2O + NAD+ => 4-Aminobutanoate + NADH + 2 H+ in the cytosol. Aminobutyraldehyde dehydrogenase (EC 1.2.1.3, 1.2.1.-, 1.2.1.19), encoded by lcl_NC_006958_1_prot_WP_011013661_1_441 or lcl_NC_006958_1_prot_WP_011013720_1_527 or lcl_NC_006958_1_prot_WP_011015295_1_2545.
- S Succinyldihydrolipoamide + CoA => Dihydrolipoamide + Succinyl-CoA in the cytosol. Oxoglutarate dehydrogenase (dihydrolipoamide S-succinyltransferase) (EC 2.3.1.61), encoded by lcl_NC_006958_1_prot_WP_011014958_1_2098.
- NAD+ + Dihydrolipoamide => NADH + Lipoamide + H+ in the cytosol. Pyruvate dehydrogenase (dihydrolipoamide dehydrogenase) reversible (EC 1.8.1.4, 1.8.1.-), encoded by lcl_NC_006958_1_prot_WP_011013602_1_357 or lcl_NC_006958_1_prot_WP_011013815_1_665.
- Pyruvate + Lipoamide + H+ => CO2 + S-Acetyldihydrolipoamide in the cytosol. Pyruvate dehydrogenase (lipoamide) (EC 1.2.4.1), encoded by lcl_NC_006958_1_prot_WP_011013602_1_357.
- NAD+ + H2O + Formaldehyde => NADH + 2 H+ + Formate in the cytosol. Aldehyde dehydrogenase  formaldehyde  NAD (EC 1.2.1.46), encoded by lcl_NC_006958_1_prot_WP_003863269_1_315 or lcl_NC_006958_1_prot_WP_011013571_1_326 or lcl_NC_006958_1_prot_WP_011013720_1_527 or lcl_NC_006958_1_prot_WP_011015295_1_2545.
- NAD+ + H2O + Acetaldehyde => NADH + Acetate + 2 H+ in the cytosol. Aldehyde dehydrogenase (acetaldehyde, NAD) (EC 1.2.1.5, 1.2.1.3), encoded by lcl_NC_006958_1_prot_WP_011013720_1_527 or lcl_NC_006958_1_prot_WP_011015295_1_2545 or lcl_NC_006958_1_prot_WP_011015386_1_2669 or lcl_NC_006958_1_prot_WP_011265946_1_2345.
- H2O + Acetaldehyde + NADP+ => Acetate + NADPH + 2 H+ in the cytosol. Aldehyde dehydrogenase (acetaldehyde, NADP) (EC 1.2.1.5, 1.2.1.4, 1.2.1.-), encoded by lcl_NC_006958_1_prot_WP_011013720_1_527 or lcl_NC_006958_1_prot_WP_011015386_1_2669.
- H2O + NAD+ + Propanal => NADH + Propionate (n-C3:0) + 2 H+ in the cytosol. Aldehyde dehydrogenase  propanal  NAD, encoded by lcl_NC_006958_1_prot_WP_011013720_1_527 or lcl_NC_006958_1_prot_WP_011015295_1_2545.
- Aminoacetaldehyde + NAD+ + H2O => NADH + H+ + Glycine in the cytosol. Aldehyde dehydrogenase  aminoacetaldehyde  NAD, encoded by lcl_NC_006958_1_prot_WP_011013720_1_527 or lcl_NC_006958_1_prot_WP_011015295_1_2545.
- H2O + NAD+ + Butanal => NADH + 2 H+ + Butyrate (n-C4:0) in the cytosol. Aldehyde dehydrogenase (butanal, NAD), encoded by lcl_NC_006958_1_prot_WP_011013720_1_527 or lcl_NC_006958_1_prot_WP_011015295_1_2545.
- NAD+ + H2O + Hexanal => NADH + 2 H+ + Hexanoate (n-C6:0) in the cytosol. Aldehyde dehydrogenase  hexanal  NAD (EC 1.2.1.5, 1.2.1.36, 1.2.1.3, 1.2.1.48), encoded by lcl_NC_006958_1_prot_WP_011013720_1_527 or lcl_NC_006958_1_prot_WP_011015295_1_2545.
- NAD+ + H2O + Betaine aldehyde => NADH + 2 H+ + Glycine betaine in the cytosol. Betaine-aldehyde dehydrogenase (EC 1.2.1.8), encoded by lcl_NC_006958_1_prot_WP_011013720_1_527.
- H2O + Betaine aldehyde + NADP+ => 2 H+ + NADPH + Glycine betaine in the cytosol. Betaine-aldehyde dehydrogenase (EC 1.2.1.8), encoded by lcl_NC_006958_1_prot_WP_011013720_1_527.
- Glycolaldehyde + H2O + NAD+ => NADH + 2 H+ + Glycolate in the cytosol. Glycolaldehyde dehydrogenase (EC 1.2.1.21), encoded by lcl_NC_006958_1_prot_WP_011013720_1_527 or lcl_NC_006958_1_prot_WP_011015295_1_2545.
- Glyoxylate + H2O + NAD+ => NADH + 2 H+ + Oxalate in the cytosol. Glyoxylate oxidase, encoded by lcl_NC_006958_1_prot_WP_011013720_1_527 or lcl_NC_006958_1_prot_WP_011015295_1_2545 or lcl_NC_006958_1_prot_WP_011015386_1_2669.
- D-Glyceraldehyde + NAD+ + H2O => (R)-Glycerate + NADH + 2 H+ in the cytosol. D-Glyceraldehyde dehydrogenase (EC 1.2.1.3), encoded by lcl_NC_006958_1_prot_WP_011013720_1_527 or lcl_NC_006958_1_prot_WP_011015295_1_2545 or lcl_NC_006958_1_prot_WP_011015386_1_2669.
- L-Lactaldehyde + NAD+ + H2O => NADH + 2 H+ + L-Lactate in the cytosol. Lactaldehyde dehydrogenase (EC 1.2.1.22), encoded by lcl_NC_006958_1_prot_WP_011013720_1_527 or lcl_NC_006958_1_prot_WP_011015295_1_2545 or lcl_NC_006958_1_prot_WP_011015386_1_2669.
- Pyruvate + NAD+ + CoA => NADH + Acetyl-CoA + CO2 in the cytosol. Pyruvate dehydrogenase (EC 1.2.1.51, 1.8.1.4, 1.2.4.1, 1.2.1.-, 2.3.1.12), encoded by lcl_NC_006958_1_prot_WP_042383473_1_2879 or (lcl_NC_006958_1_prot_WP_011014958_1_2098 and lcl_NC_006958_1_prot_WP_011014985_1_2132) or (lcl_NC_006958_1_prot_WP_011013602_1_357 and lcl_NC_006958_1_prot_WP_011014958_1_2098 and lcl_NC_006958_1_prot_WP_011014985_1_2132).
- H2O + NADP+ + Succinic semialdehyde => Succinate + 2 H+ + NADPH in the cytosol. Succinate-semialdehyde dehydrogenase (NADP) (EC 1.2.1.79, 1.2.1.16), encoded by lcl_NC_006958_1_prot_WP_011013348_1_51 or lcl_NC_006958_1_prot_WP_011013720_1_527 or lcl_NC_006958_1_prot_WP_011015326_1_2588.

Subsystem: G cgb00380